Drug: Albuterol (USP)
KEGG drug D02147
Also called: Salbutamol; Proventil (TN)

Properties:
  Formula: C13H21NO3
  Exact mass: 239.1521
  Mol weight: 239.31

Efficacy:
  Bronchodilator, beta2-Adrenergic receptor agonist

Targets:
  ADRB2

Pathways of the targets:
  Calcium signaling pathway (hsa04020)
  cAMP signaling pathway (hsa04024)
  Neuroactive ligand-receptor interaction (hsa04080)

Class:
  Cardiovascular agent
  DG01456  Adrenergic receptor agonist
  DG01455  beta-Adrenergic receptor agonist
  DG01452  beta2-Adrenergic receptor agonist

Classification:
  Anatomical Therapeutic Chemical (ATC) classification > R RESPIRATORY SYSTEM > R03 DRUGS FOR OBSTRUCTIVE AIRWAY DISEASES > R03A ADRENERGICS, INHALANTS > R03AC Selective beta-2-adrenoreceptor agonists > R03AC02 Salbutamol
  Anatomical Therapeutic Chemical (ATC) classification > R RESPIRATORY SYSTEM > R03 DRUGS FOR OBSTRUCTIVE AIRWAY DISEASES > R03C ADRENERGICS FOR SYSTEMIC USE > R03CC Selective beta-2-adrenoreceptor agonists > R03CC02 Salbutamol
  Drug groups > Cardiovascular agent > DG01456  Adrenergic receptor agonist > DG01455  beta-Adrenergic receptor agonist > DG01452  beta2-Adrenergic receptor agonist > DG01045  Albuterol
  Target-based classification of drugs > G Protein-coupled receptors > Rhodopsin family > Adrenaline > ADRB2

Comment:
  Phenethylamine derivative
  ATC code: R03AC02 R03CC02
  Chemical structure group: DG01045
  Product (DG01045): D00683<JP/US>

Cross-references:
  CAS: 18559-94-9
  PubChem: 7849208
  LigandBox: D02147
  NIKKAJI: J10.899E
